Possible Homo sapiens genes, matched automatically to the figure's text: EGF, EGFR, EPS8, GRB2, SRC, MTOR, STAT3, GSK3B, FOXM1, CCND1

Caption: Role of Eps8 in the regulation of the malignant phenotype of a tumour. Eps8 enhances EGF-dependent mitotic signals with a complex mechanism. It binds to its receptor EGFR and activates multiple related signaling pathways, which are involved in the regulation of biological effects such as tumour proliferation, apoptosis, migration and metastasis. Eps8, epidermal growth factor receptor pathway substrate 8.
Paper: Effects and mechanisms of Eps8 on the biological behaviour of malignant tumours. Kaili Luo, et al. Oncol Rep. 2021 Mar;45(3):824-834. PMC7859916, F2
Pathway figure: Role of Eps8 in the regulation of the malignant phenotype of a tumour
